Arginine
Mus musculus, Comparative Toxicogenomics Database, MeSH D001120

Arginine results in increased expression of protein:
- Bcl2, Ccnd1, Hmox1, Jak2 (PMID 34423886)

Arginine results in increased secretion of protein:
- Ccl2, Il1b, Il6, Tnf (PMID 34423886)

Arginine results in increased expression of mRNA:
- Bcl2, Ccnd1 (PMID 34423886)

Arginine results in increased phosphorylation of protein:
- Stat3 (PMID 34423886)

Interactions in context:
- [APP protein mutant form co-treated with PSEN1 protein mutant form] results in decreased abundance of Arginine (PMID 39172838)
- PF-06840003 inhibits the reaction [[APP protein mutant form co-treated with PSEN1 protein mutant form] results in decreased abundance of Arginine] (PMID 39172838)
- coumermycin inhibits the reaction [limonin inhibits the reaction [Arginine results in increased expression of BCL2 protein]] (PMID 34423886)
- limonin inhibits the reaction [Arginine results in increased expression of BCL2 mRNA] (PMID 34423886)
- limonin inhibits the reaction [Arginine results in increased expression of BCL2 protein] (PMID 34423886)
- Resveratrol inhibits the reaction [Arginine results in increased expression of BCL2 mRNA] (PMID 34423886)
- Resveratrol inhibits the reaction [Arginine results in increased expression of BCL2 protein] (PMID 34423886)
- coumermycin inhibits the reaction [limonin inhibits the reaction [Arginine results in increased secretion of CCL2 protein]] (PMID 34423886)
- limonin inhibits the reaction [Arginine results in increased secretion of CCL2 protein] (PMID 34423886)
- Resveratrol inhibits the reaction [Arginine results in increased secretion of CCL2 protein] (PMID 34423886)
- coumermycin inhibits the reaction [limonin inhibits the reaction [Arginine results in increased expression of CCND1 protein]] (PMID 34423886)
- limonin inhibits the reaction [Arginine results in increased expression of CCND1 mRNA] (PMID 34423886)
- limonin inhibits the reaction [Arginine results in increased expression of CCND1 protein] (PMID 34423886)
- Resveratrol inhibits the reaction [Arginine results in increased expression of CCND1 mRNA] (PMID 34423886)
- Resveratrol inhibits the reaction [Arginine results in increased expression of CCND1 protein] (PMID 34423886)
- coumermycin inhibits the reaction [limonin inhibits the reaction [Arginine results in increased expression of HMOX1 protein]] (PMID 34423886)
- limonin inhibits the reaction [Arginine results in increased expression of HMOX1 protein] (PMID 34423886)
- Resveratrol inhibits the reaction [Arginine results in increased expression of HMOX1 protein] (PMID 34423886)
- coumermycin inhibits the reaction [limonin inhibits the reaction [Arginine results in increased secretion of IL1B protein]] (PMID 34423886)
- limonin inhibits the reaction [Arginine results in increased secretion of IL1B protein] (PMID 34423886)
- Resveratrol inhibits the reaction [Arginine results in increased secretion of IL1B protein] (PMID 34423886)
- coumermycin inhibits the reaction [limonin inhibits the reaction [Arginine results in increased secretion of IL6 protein]] (PMID 34423886)
- limonin inhibits the reaction [Arginine results in increased secretion of IL6 protein] (PMID 34423886)
- Resveratrol inhibits the reaction [Arginine results in increased secretion of IL6 protein] (PMID 34423886)
- coumermycin inhibits the reaction [limonin inhibits the reaction [Arginine results in increased expression of JAK2 protein]] (PMID 34423886)
- limonin inhibits the reaction [Arginine results in increased expression of JAK2 protein] (PMID 34423886)
- Resveratrol inhibits the reaction [Arginine results in increased expression of JAK2 protein] (PMID 34423886)
- coumermycin inhibits the reaction [limonin inhibits the reaction [Arginine results in increased phosphorylation of STAT3 protein]] (PMID 34423886)
- limonin inhibits the reaction [Arginine results in increased phosphorylation of STAT3 protein] (PMID 34423886)
- Resveratrol inhibits the reaction [Arginine results in increased phosphorylation of STAT3 protein] (PMID 34423886)
- coumermycin inhibits the reaction [limonin inhibits the reaction [Arginine results in increased secretion of TNF protein]] (PMID 34423886)
- limonin inhibits the reaction [Arginine results in increased secretion of TNF protein] (PMID 34423886)
- Resveratrol inhibits the reaction [Arginine results in increased secretion of TNF protein] (PMID 34423886)

Effects on cell and tissue processes:
- [Dextran Sulfate affects amino acid biosynthetic process] which results in decreased abundance of Arginine, in Testis (PMID 35093514)
- [arsenite affects amino acid metabolic process] which results in increased abundance of Arginine, in Serum (PMID 38703806)
- [arsenite affects amino acid metabolic process] which results in increased abundance of Arginine, in Lung (PMID 38703806)
- [Doxorubicin affects amino acid metabolic process] which affects the abundance of Arginine, in Serum (PMID 36587877)
- [Doxorubicin affects amino acid metabolic process] which results in increased abundance of Arginine, in Heart (PMID 36100043)
- fuzi drug herbal affects the reaction [[Doxorubicin affects amino acid metabolic process] which affects the abundance of Arginine], in Serum (PMID 36587877)
- [Glucose affects amino acid metabolic process] which results in decreased abundance of Arginine, in Islets of Langerhans (PMID 40638403)
- [[Glucose co-treated with imeglimin] affects amino acid metabolic process] which results in decreased abundance of Arginine, in Islets of Langerhans (PMID 40638403)
- Huang Qi affects the reaction [[Doxorubicin affects amino acid metabolic process] which affects the abundance of Arginine], in Serum (PMID 36587877)
- [Huang Qi co-treated with fuzi drug herbal] affects the reaction [[Doxorubicin affects amino acid metabolic process] which affects the abundance of Arginine], in Serum (PMID 36587877)
- Metformin inhibits the reaction [[[sodium arsenate results in increased abundance of Arsenic] which affects amino acid metabolic process] which results in decreased abundance of Arginine], in Plasma (PMID 37759824)
- Resveratrol inhibits the reaction [[[sodium arsenate results in increased abundance of Arsenic] which affects amino acid metabolic process] which results in decreased abundance of Arginine], in Plasma (PMID 37759824)
- [[sodium arsenate results in increased abundance of Arsenic] which affects amino acid metabolic process] which affects the abundance of Arginine, in Serum (PMID 37759824)
- [[sodium arsenate results in increased abundance of Arsenic] which affects amino acid metabolic process] which results in decreased abundance of Arginine, in Plasma (PMID 37759824)
- [Tetrachlorodibenzodioxin affects amino acid metabolic process] which results in decreased abundance of Arginine, in Serum (PMID 38013089)
- [Tetrachlorodibenzodioxin affects amino acid metabolic process] which results in increased abundance of Arginine, in Liver (PMID 38013089)
- [[Vehicle Emissions results in increased abundance of Particulate Matter] which affects amino acid metabolic process] which results in increased abundance of Arginine, in Myocytes, Cardiac, Cell Line (PMID 36246901)
- [Endosulfan affects arginine metabolic process] which results in increased abundance of Arginine, in Serum (PMID 30502743)
- Arginine results in increased glutathione metabolic process, in Pancreas (PMID 34423886)
- [Arginine results in increased glutathione metabolic process] which results in decreased abundance of Glutathione, in Pancreas (PMID 34423886)
- coumermycin inhibits the reaction [limonin inhibits the reaction [Arginine results in increased glutathione metabolic process]], in Pancreas (PMID 34423886)
- coumermycin inhibits the reaction [limonin inhibits the reaction [[Arginine results in increased glutathione metabolic process] which results in decreased abundance of Glutathione]], in Pancreas (PMID 34423886)
- limonin inhibits the reaction [Arginine results in increased glutathione metabolic process], in Pancreas (PMID 34423886)
- limonin inhibits the reaction [[Arginine results in increased glutathione metabolic process] which results in decreased abundance of Glutathione], in Pancreas (PMID 34423886)
- Resveratrol inhibits the reaction [Arginine results in increased glutathione metabolic process], in Pancreas (PMID 34423886)
- Resveratrol inhibits the reaction [[Arginine results in increased glutathione metabolic process] which results in decreased abundance of Glutathione], in Pancreas (PMID 34423886)
- Arginine results in increased lipid oxidation, in Pancreas (PMID 34423886)
- [Arginine results in increased lipid oxidation] which results in increased abundance of Malondialdehyde, in Pancreas (PMID 34423886)
- coumermycin inhibits the reaction [limonin inhibits the reaction [Arginine results in increased lipid oxidation]], in Pancreas (PMID 34423886)
- coumermycin inhibits the reaction [limonin inhibits the reaction [[Arginine results in increased lipid oxidation] which results in increased abundance of Malondialdehyde]], in Pancreas (PMID 34423886)
- limonin inhibits the reaction [Arginine results in increased lipid oxidation], in Pancreas (PMID 34423886)
- limonin inhibits the reaction [[Arginine results in increased lipid oxidation] which results in increased abundance of Malondialdehyde], in Pancreas (PMID 34423886)
- Resveratrol inhibits the reaction [[Arginine results in increased lipid oxidation] which results in increased abundance of Malondialdehyde], in Pancreas (PMID 34423886)
- [2-chloroethyl ethyl sulfide affects metabolic process] which results in decreased abundance of Arginine, in Plasma (PMID 34534560)
- [[Benzo(a)pyrene co-treated with 4-(N-methyl-N-nitrosamino)-1-(3-pyridyl)-1-butanone] affects metabolic process] which affects the abundance of Arginine, in Feces (PMID 33939976)
- Arginine results in increased negative regulation of superoxide dismutase activity, in Pancreas (PMID 34423886)
- coumermycin inhibits the reaction [limonin inhibits the reaction [Arginine results in increased negative regulation of superoxide dismutase activity]], in Pancreas (PMID 34423886)
- limonin inhibits the reaction [Arginine results in increased negative regulation of superoxide dismutase activity], in Pancreas (PMID 34423886)
- Resveratrol inhibits the reaction [Arginine results in increased negative regulation of superoxide dismutase activity], in Pancreas (PMID 34423886)
- Arginine results in increased positive regulation of cellular extravasation, in Pancreas, Leukocytes (PMID 34423886)
- limonin inhibits the reaction [Arginine results in increased positive regulation of cellular extravasation], in Pancreas, Leukocytes (PMID 34423886)
- Resveratrol inhibits the reaction [Arginine results in increased positive regulation of cellular extravasation], in Pancreas, Leukocytes (PMID 34423886)
- Arginine results in increased positive regulation of necrotic cell death, in Pancreas, Acinar Cells (PMID 34423886)
- limonin inhibits the reaction [Arginine results in increased positive regulation of necrotic cell death], in Pancreas, Acinar Cells (PMID 34423886)
- Resveratrol inhibits the reaction [Arginine results in increased positive regulation of necrotic cell death], in Pancreas, Acinar Cells (PMID 34423886)
- Arginine results in increased positive regulation of protein localization to nucleus, in Pancreas (PMID 34423886)
- [Arginine results in increased positive regulation of protein localization to nucleus] which affects the localization of NFE2L2 protein, in Pancreas (PMID 34423886)
- coumermycin inhibits the reaction [limonin inhibits the reaction [Arginine results in increased positive regulation of protein localization to nucleus]], in Pancreas (PMID 34423886)
- coumermycin inhibits the reaction [limonin inhibits the reaction [[Arginine results in increased positive regulation of protein localization to nucleus] which affects the localization of NFE2L2 protein]], in Pancreas (PMID 34423886)
- limonin inhibits the reaction [Arginine results in increased positive regulation of protein localization to nucleus], in Pancreas (PMID 34423886)
- limonin inhibits the reaction [[Arginine results in increased positive regulation of protein localization to nucleus] which affects the localization of NFE2L2 protein], in Pancreas (PMID 34423886)
- Resveratrol inhibits the reaction [Arginine results in increased positive regulation of protein localization to nucleus], in Pancreas (PMID 34423886)
- Resveratrol inhibits the reaction [[Arginine results in increased positive regulation of protein localization to nucleus] which affects the localization of NFE2L2 protein], in Pancreas (PMID 34423886)
- Arginine results in increased positive regulation of reactive oxygen species biosynthetic process, in Pancreas (PMID 34423886)
- limonin inhibits the reaction [Arginine results in increased positive regulation of reactive oxygen species biosynthetic process], in Pancreas (PMID 34423886)
- Resveratrol inhibits the reaction [Arginine results in increased positive regulation of reactive oxygen species biosynthetic process], in Pancreas (PMID 34423886)
- Arginine inhibits the reaction [Glutathione affects swimming behavior] (PMID 32707044)
